# Sulfasomizole (USAN/INN)
KEGG drug D05953

Properties:
  Formula: C10H11N3O2S2
  Exact mass: 269.0293
  Mol weight: 269.3432

Efficacy:
  Antibacterial

Cross-references:
  CAS: 632-00-8
  PubChem: 47207611
  ChEMBL: CHEMBL2107088
  LigandBox: D05953
  NIKKAJI: J6.896I
